Hydroxymethylpyrimidine/phosphomethylpyrimidine kinase (gene THID, UniProt Q9ZL00, HMDBP12356); also called Hydroxymethylpyrimidine kinase, Hydroxymethylpyrimidine phosphate kinase, HMP kinase, HMP-P kinase, HMP-phosphate kinase, HMPP kinase

Organism: Helicobacter pylori J99
EC: 2.7.1.49, 2.7.4.7
Specific function: Catalyzes the phosphorylation of hydroxymethylpyrimidine phosphate (HMP-P) to HMP-PP, and of HMP to HMP-P.
Domains: Phos_pyr_kin (PF08543)

Associated metabolites:
4-Amino-5-hydroxymethyl-2-methylpyrimidine

Pathways:
Biosynthesis of cofactors (map01240); thiamine diphosphate biosynthesis; Thiamine metabolism (map00730)

Gene Ontology:
Biological process: thiamine biosynthetic process; thiamine diphosphate biosynthetic process
Molecular function: hydroxymethylpyrimidine kinase activity; phosphomethylpyrimidine kinase activity; ATP binding

References:
PMID 9923682